Type: protein
Organism: Homo sapiens

Targets:
1. [this protein] up-regulates the activity of [this protein] by phosphorylation at Thr485, Ser484. PMID 8144599
2. [this protein] up-regulates LRP6 by phosphorylation. PMID 2787365
3. [this protein] up-regulates the activity of NTSR1 by phosphorylation. PMID 26120872
4. [this protein] up-regulates the activity of ST13 by phosphorylation at Ser346. PMID 21728385
5. [this protein] down-regulates the activity of BDKRB2 by phosphorylation at Ser375, Ser373, Ser366. PMID 11517230
6. [this protein] down-regulates the quantity of CXCR4 by phosphorylation at Ser339. PMID 24632620
7. [this protein] down-regulates the activity of HDAC5 by phosphorylation. PMID 23658733
8. [this protein] down-regulates NR3C2 by phosphorylation. PMID 32326036
9. [this protein] down-regulates the activity of SNCA by phosphorylation at Ser129. PMID 16957079
10. [this protein] down-regulates the activity of SNCB by phosphorylation at Ser118. PMID 10852916
11. [this protein] down-regulates TP53 by phosphorylation at Thr55. PMID 20124405
12. [this protein] acts, with unknown effect, on ADRB2 by phosphorylation at Ser407, Ser396, Ser411, Ser401, Thr393, Thr384. PMID 8662852

Regulator: GRK5
Identifier: P34947
Protein name: G protein-coupled receptor kinase 5